# headcase protein
KEGG ortholog K23049
Symbol: HECA, HDC

[Functional classification]
KEGG Orthology (KO) > Not Included in Pathway or Brite > Unclassified: signaling and cellular processes > Others

[Genes in model organisms]
Homo sapiens (human): HECA
Mus musculus (house mouse): Heca
Drosophila melanogaster (fruit fly): heca
Caenorhabditis elegans (nematode): cri-1
Danio rerio (zebrafish): heca

[References]
Makino N et al. Isolation and characterization of the human gene homologous to the Drosophila headcase (hdc) gene in chromosome bands 6q23-q24, a region of common deletion in  human pancreatic cancer. DNA Seq 11:547-53 (2001) doi:10.3109/10425170109041340
